Compound: Uncarine B
KEGG compound C17594
Also called: Formosamine

Properties:
- Formula: C21H24N2O4
- Exact mass: 368.1736
- Mol weight: 368.43

Cross-references:
- CAS: 6883-35-8
- PubChem: 96023939
- KNApSAcK: C00025218
- NIKKAJI: J15.587J
